One subsystem of OptFlux repository model iNF518, a genome-scale metabolic model of Lactococcus lactis: 4 reactions and 4 genes.

1. glucose 1 phosphate thymidylyltransferase
   dTTP + D Glucose 1 phosphate + H -> dTDPglucose + Diphosphate  (cytoplasm)
   Genes: llmg_0206

2. dTDPglucose 4 6 dehydratase, EC 4.2.1.46
   dTDPglucose -> dTDP 4 dehydro 6 deoxy D glucose + H2O  (cytoplasm)
   Genes: llmg_0209

3. dTDP 4 dehydrorhamnose 3 5 epimerase, EC 5.1.3.13
   dTDP 4 dehydro 6 deoxy D glucose <-> dTDP 4 dehydro 6 deoxy L mannose  (cytoplasm)
   Genes: llmg_0207

4. UDPgalactopyranose mutase, EC 5.4.99.9
   UDPgalactose -> UDP D galacto 1 4 furanose  (cytoplasm)
   Genes: llmg_0224

Subsystem: Cell Envelope Biosynthesis